Organism: Escherichia coli (strain UTI89 / UPEC)

Sub-pathway: D-glyceraldehyde 3-phosphate and acetaldehyde from 2-deoxy-alpha-D-ribose 1-phosphate
Step 1 of 2: Phosphopentomutase, gene deoB (UTI89_C5154), UniProt Q1R260, EC 5.4.2.7
  2-deoxy-alpha-D-ribose 1-phosphate = 2-deoxy-D-ribose 5-phosphate [RHEA:27658]
  alpha-D-ribose 1-phosphate = D-ribose 5-phosphate [RHEA:18793]
  Cofactors: Mn(2+)
  Location: Cytoplasm
  Evidence for the pathway: by sequence model

Pathway: 2-deoxy-D-ribose 1-phosphate degradation (carbohydrate degradation) in Escherichia coli (strain UTI89 / UPEC).
